Relations of Homo sapiens SENP3 in PhosphoSitePlus, through Pathway Commons

SENP3 has its phosphorylation controlled by MTOR [PMID 18220336, 19276368, 19664995, 23186163, 25159151, 25288641].